# C1b-C1c:*-O1a:C1b+C6a-C1b+C6a
KEGG reaction class RC02643 (atom-type changes at the reaction centre, the different atoms and the matched atoms)

## Substrate-product pairs
- Glutarate / (S)-2-Hydroxyglutarate
- 3,4-Dihydroxyphenylpropanoate / (R)-3-(3,4-Dihydroxyphenyl)lactate

## Reactions
- 3,4-Dihydroxyphenylpropanoate <=> (R)-3-(3,4-Dihydroxyphenyl)lactate (R08847)
- Glutarate + 2-Oxoglutarate + Oxygen <=> (S)-2-Hydroxyglutarate + Succinate + CO2 (R12216)

## Pathways
- Lysine degradation (rn00310)
- Tyrosine metabolism (rn00350)
- Metabolic pathways (rn01100)
- Microbial metabolism in diverse environments (rn01120)

## Orthologs
- glutarate dioxygenase [EC:1.14.11.64] (K15737)
